Pathway figure: SNHG involved in a serious of cellular biological role in EC
Paper: Aberrant SNHG expression predicts poor prognosis in esophageal cancer using meta-analysis and bioinformatics analysis. Ke Shi, et al. BMC Gastroenterol. 2025;25(NA). PMC11804041, F11
Candidate Homo sapiens genes, from OCR of the figure and alias matching: MTOR, NOTCH1, RECK, SNHG5, GAS5, SNHG6, SNHG1, SOX4, SNHG17, SNHG7, SNHG8, SNHG16, SNHG12, DANCR, MIR6835, BCL9

Caption: SNHG involved in a serious of cellular biological role in EC. Note: The “arrow” symbol denotes a promotional relationship. For instance, SNHG16 can enhance the migration of esophageal cancer cells by upregulating the Wnt/β-catenin signaling pathway. The “inhibition line” symbol signifies a suppressive interaction. For example, SNHG8 can increase the levels of BACH1 by downregulating the expression of miR-1270, a process akin to sponge-like absorption, which in turn leads to accelerated proliferation and decelerated apoptosis in esophageal cancer cells. The “?” symbol indicates that it is currently unclear which molecular targets SNHG interacts with to regulate cellular processes such as proliferation, migration, and invasion. For example, SNHG6 has been shown to promote the proliferation and migration of esophageal cancer cells, as well as to inhibit apoptosis. However, the specific downstream molecules that SNHG6 modulates to exert these effects remain to be elucidated
